Automatic matches of the figure's words to Homo sapiens gene names (unchecked): APC, PC, FGFR1, GPR15, S1PR1, RHOA, RAC1
Automatic matches of the figure's words to Mus musculus gene names (unchecked): Apc, pc, Fgfr1, Par1, Gpr15, Rhoa, Rac1

Caption: A hypothetical model for the role of thrombomodulin (TM) in mitogen-activated protein kinases (MAPKs) signaling: Thrombomodulin regulates the activation of MAPKs under various pathophysiological conditions. (A) Under inflammatory and mitogenic conditions, TM attenuates MAPK pathways by inhibiting the signaling functions of protease-activated receptor 1 (PAR1), receptor for advanced glycation end products (RAGE), and other unknown receptor(s). During angiogenesis, it promotes extracellular signal-regulated kinase (ERK)-mediated vessel growth through activation of protein C (PC) to activated protein C (APC) and crosstalk with other receptors such as G-protein coupled receptor 15 (GPR15) and fibroblast growth factor receptor 1 (FGFR1). (B) TM functions as a cofactor for thrombin to mediate the activation of PC to APC, thereby initiating anti-inflammatory and cytoprotective signaling responses through APC-mediated activation of PAR1, inhibition of RhoA and promoting a protective signaling pathway through Rac1. APC trans-activates S1PR1 receptor to enhance the barrier permeability function of endothelial cells. CS, chondroitin sulfate; PC, protein C; APC, activated protein C; EPCR, endothelial protein C receptor; RAGE, receptor for advanced glycation end-products; PAR1, protease-activated receptor 1; GPR15, G-protein coupled receptor 15; FGFR1, fibroblast growth factor receptor 1; S1PR1, sphingosine 1-phosphate receptor 1; S1P, sphingosine 1-phosphate. The figure was prepared with Biorender (premium version, Science Suite Inc-o/a BioRender, Toronto, ON, Canada).
Paper: Thrombomodulin Regulation of Mitogen-Activated Protein Kinases. Hemant Giri, et al. Int J Mol Sci. 2019 Apr;20(8):1851. PMC6514922, F1
Pathway figure: Hypothetical model for the role of thrombomodulin (TM) in mitogen-activated protein kinases (MAPKs) signaling: Thrombomodulin regulates the activation of MAPKs under various pathophysiological conditions
